Fat digestion and absorption - Homo sapiens (human)
KEGG pathway hsa04975
Organism: Homo sapiens (human) (Eukaryotes > Animals > Mammals > Primates)
Class: Organismal Systems > Digestive system

Fat is an important energy source from food. More than 95% of dietary fat is long-chain triacylglycerols (TAG), the remaining being phospholipids (4.5%) and sterols. In the small intestine lumen, dietary TAG is hydrolyzed to fatty acids (FA) and monoacylglycerols (MAG) by pancreatic lipase. These products are then emulsified with the help of phospholipids (PL) and bile acids (BA) present in bile to form micelles. Free FAs and MAGs are taken up by the enterocyte where they are rapidly resynthesized in endoplasmic reticulum (ER) to form TAG. PLs from the diet as well as bile - mainly LPA - too are absorbed by the enterocyte and are acylated to form phosphatidic acid (PA), which is also converted into TAG. Absorbed cholesterol (CL) is acylated to cholesterol esters (CE). Within the ER, TAG joins CE and apolipoprotein B (ApoB) to form chylomicrons that enter circulation through the lymph.

Interactions and regulation:
- Key: -> activation, -| inhibition, => induced expression, =| repressed expression, --- binding, -+- dissociation, ..> indirect effect, -/- lost interaction, ... state change.
- FABP2 --- Fatty acid
- FABP1 --- Fatty acid

Genes:
- PLA2G10BP (100652777): group 10 secretory phospholipase A2 [K01047; EC 3.1.1.4]
- AGPAT1 (10554): 1-acylglycerol-3-phosphate O-acyltransferase 1 [K13509; EC 2.3.1.51]
- AGPAT2 (10555): 1-acylglycerol-3-phosphate O-acyltransferase 2 [K13509; EC 2.3.1.51]
- CEL (1056): carboxyl ester lipase [K12298; EC 3.1.1.3, 3.1.1.13]
- SLC27A4 (10999): solute carrier family 27 member 4 [K08745; EC 6.2.1.-]
- CLPS (1208): colipase [K14460]
- ABCA1 (19): ATP binding cassette subfamily A member 1 [K05641]
- FABP1 (2168): fatty acid binding protein 1 [K08750]
- FABP2 (2169): fatty acid binding protein 2 [K08751]
- PLA2G2D (26279): phospholipase A2 group IID [K01047; EC 3.1.1.4]
- GOT2 (2806): glutamic-oxaloacetic transaminase 2 [K14455; EC 2.6.1.1]
- NPC1L1 (29881): NPC1 like intracellular cholesterol transporter 1 [K14461]
- PLA2G2E (30814): phospholipase A2 group IIE [K01047; EC 3.1.1.4]
- APOA1 (335): apolipoprotein A1 [K08757]
- APOA4 (337): apolipoprotein A4 [K08760]
- APOB (338): apolipoprotein B [K14462]
- MOGAT3 (346606): monoacylglycerol O-acyltransferase 3 [K14456; EC 2.3.1.20, 2.3.1.22]
- SLC27A1 (376497): solute carrier family 27 member 1 [K08745; EC 6.2.1.-]
- ACAT1 (38): acetyl-CoA acetyltransferase 1 [K00626; EC 2.3.1.9]
- ACAT2 (39): acetyl-CoA acetyltransferase 2 [K00626; EC 2.3.1.9]
- PLA2G2C (391013): phospholipase A2 group IIC [K01047; EC 3.1.1.4]
- MTTP (4547): microsomal triglyceride transfer protein [K14463]
- PLA2G3 (50487): phospholipase A2 group III [K01047; EC 3.1.1.4]
- PLA2G1B (5319): phospholipase A2 group IB [K01047; EC 3.1.1.4]
- PLA2G2A (5320): phospholipase A2 group IIA [K01047; EC 3.1.1.4]
- PLA2G5 (5322): phospholipase A2 group V [K01047; EC 3.1.1.4]
- PNLIP (5406): pancreatic lipase [K14073; EC 3.1.1.3]
- PNLIPRP1 (5407): pancreatic lipase related protein 1 [K14074; EC 3.1.1.3]
- PNLIPRP2 (5408): pancreatic lipase related protein 2 (gene/pseudogene) [K14075; EC 3.1.1.3]
- ABCG5 (64240): ATP binding cassette subfamily G member 5 [K05683]
- ABCG8 (64241): ATP binding cassette subfamily G member 8 [K05684]
- PLA2G2F (64600): phospholipase A2 group IIF [K01047; EC 3.1.1.4]
- MOGAT2 (80168): monoacylglycerol O-acyltransferase 2 [K14457; EC 2.3.1.22]
- PLA2G12A (81579): phospholipase A2 group XIIA [K01047; EC 3.1.1.4]
- PLA2G10 (8399): phospholipase A2 group X [K01047; EC 3.1.1.4]
- PLA2G12B (84647): phospholipase A2 group XIIB [K01047; EC 3.1.1.4]
- DGAT2 (84649): diacylglycerol O-acyltransferase 2 [K11160; EC 2.3.1.20, 2.3.1.75]
- LIPF (8513): lipase F, gastric type [K14452; EC 3.1.1.3]
- PLPP1 (8611): phospholipid phosphatase 1 [K01080; EC 3.1.3.4, 3.1.3.113, 3.1.3.114, 3.1.3.115]
- PLPP2 (8612): phospholipid phosphatase 2 [K01080; EC 3.1.3.4, 3.1.3.113, 3.1.3.114, 3.1.3.115]
- PLPP3 (8613): phospholipid phosphatase 3 [K01080; EC 3.1.3.4, 3.1.3.113, 3.1.3.114, 3.1.3.115]
- DGAT1 (8694): diacylglycerol O-acyltransferase 1 [K11155; EC 2.3.1.20, 2.3.1.75, 2.3.1.76]
- CD36 (948): CD36 molecule (CD36 blood group) [K06259]
- SCARB1 (949): scavenger receptor class B member 1 [K13885]

Compounds on the reference map, across all species:
CoA; Acyl-CoA; Fatty acid; Diacylglycerol; Cholesterol; Phosphatidate; Triacylglycerol; 1-Acyl-sn-glycerol 3-phosphate; Phospholipid; Bile salt; 1-Acylglycerol; 2-Acylglycerol; Cholesterol ester

Drugs:
- Ezetimibe (JAN/USP/INN); Orlistat (JAN/USP/INN); Mitratapide (USAN/INN); Varespladib sodium (USAN); Cetilistat (JAN/USAN/INN); Lomitapide (USAN/INN); Lomitapide mesylate (USAN); Pradigastat sodium (USAN); Pradigastat (USAN)

Related pathways:
- Glycerolipid metabolism; Tight junction; Pancreatic secretion; Bile secretion

References:
- Iqbal J and Hussain MM. Intestinal lipid absorption. Am J Physiol Endocrinol Metab 296:E1183-94 (2009) doi:10.1152/ajpendo.90899.2008
- Goodman BE. Insights into digestion and absorption of major nutrients in humans. Adv Physiol Educ 34:44-53 (2010) doi:10.1152/advan.00094.2009
- Niot I et al. Intestinal absorption of long-chain fatty acids: evidence and uncertainties. Prog Lipid Res 48:101-15 (2009) doi:10.1016/j.plipres.2009.01.001
- Shi Y and Burn P. Lipid metabolic enzymes: emerging drug targets for the treatment of obesity. Nat Rev Drug Discov 3:695-710 (2004) doi:10.1038/nrd1469
- Mansbach CM and Siddiqi SA. The biogenesis of chylomicrons. Annu Rev Physiol 72:315-33 (2010) doi:10.1146/annurev-physiol-021909-135801
- Shi Y and Cheng D. Beyond triglyceride synthesis: the dynamic functional roles of MGAT and DGAT enzymes in energy metabolism. Am J Physiol Endocrinol Metab 297:E10-8 (2009) doi:10.1152/ajpendo.90949.2008
- Ros E. Intestinal absorption of triglyceride and cholesterol. Dietary and pharmacological inhibition to reduce cardiovascular risk. Atherosclerosis 151:357-79 (2000) doi:10.1016/S0021-9150(00)00456-1
- Yen CL and Farese RV Jr. MGAT2, a monoacylglycerol acyltransferase expressed in the small intestine. J Biol Chem 278:18532-7 (2003) doi:10.1074/jbc.M301633200
- Levy E et al. Intestinal cholesterol transport proteins: an update and beyond. Curr Opin Lipidol 18:310-8 (2007) doi:10.1097/MOL.0b013e32813fa2e2
- Williams KJ. Molecular processes that handle -- and mishandle -- dietary lipids. J Clin Invest 118:3247-59 (2008) doi:10.1172/JCI35206
- Lu K et al. Dietary cholesterol absorption; more than just bile. Trends Endocrinol Metab 12:314-20 (2001) doi:10.1016/S1043-2760(01)00433-7
- Klett EL and Patel SB. Biomedicine. Will the real cholesterol transporter please stand up. Science 303:1149-50 (2004) doi:10.1126/science.1095519
- Wang DQ. Regulation of intestinal cholesterol absorption. Annu Rev Physiol 69:221-48 (2007) doi:10.1146/annurev.physiol.69.031905.160725
- Patel JP and Brocks DR. The effect of oral lipids and circulating lipoproteins on the metabolism of drugs. Expert Opin Drug Metab Toxicol 5:1385-98 (2009) doi:10.1517/17425250903176439
- Hussain MM et al. Intestinal lipoprotein assembly. Curr Opin Lipidol 16:281-5 (2005) doi:10.1097/01.mol.0000169347.53568.5a
- Kindel T et al. The mechanism of the formation and secretion of chylomicrons. Atheroscler Suppl 11:11-6 (2010) doi:10.1016/j.atherosclerosissup.2010.03.003
